Text mining of the figure suggests these Homo sapiens genes: ADAM17, IKBKG, COL7A1, TTC7A, IL22

Caption: Intestinal epithelial barrier function plays an essential role in maintaining intestinal health. Physical and biochemical barriers, including tight junctions, immunoglobulin A, antimicrobial peptides, mucus, and the ILC3-IL-22 pathway, maintain intestinal epithelial barrier function. This is essential to maintain anatomic segregation between commensal bacteria and the mammalian immune system. Loss of this physical segregation can promote dysregulated innate and adaptive immune cell responses. Identified genetic variants that result in a loss or gain of function mutation and are associated with very early onset inflammatory bowel disease are noted in orange boxes.
Paper: Maintaining Intestinal Health: The Genetics and Immunology of Very Early Onset Inflammatory Bowel Disease. Judith R. Kelsen, et al. Cell Mol Gastroenterol Hepatol. 2015 Sep;1(5):462-476. PMC4574301, F1
Pathway figure: Intestinal epithelial barrier function plays an essential role in maintaining intestinal health
